CTF1
Organism: Homo sapiens
Protein name: Cardiotrophin-1

Receptors in cell-cell communication lists:
1. IL6ST (Interleukin-6 receptor subunit beta): listed by Baccin 2019 (via LIANA), CellCall (via LIANA), CellTalkDB, ConnectomeDB2025, EMBRACE (via LIANA), Guide to Pharmacology (via LIANA), LRdb, NicheNet v1, NicheNet v2, OmniPath ligrecextra, Pavlicev 2017, Qiao 2014, Ramilowski 2015, connectomeDB2020, iTALK; secreted ligand; inferred from the human pair; literature supported; stimulation; PMID 11834704, 9030543, 23331499
2. LIFR (Leukemia inhibitory factor receptor): listed by Baccin 2019 (via LIANA), CellCall (via LIANA), CellTalkDB, ConnectomeDB2025, EMBRACE (via LIANA), Guide to Pharmacology (via LIANA), LRdb, NicheNet v1, NicheNet v2, OmniPath ligrecextra, Pavlicev 2017, Qiao 2014, Ramilowski 2015, connectomeDB2020, iTALK; secreted ligand; inferred from the human pair; literature supported; stimulation; PMID 11834704, 9030543, 23331499
3. IL6ST+LIFR: listed by CellChatDB (via LIANA), Cellinker (via LIANA), ICELLNET (via LIANA), LIANA consensus, OmniPath ligrecextra; stimulation; PMID 11834704, 9143707, 9030543
4. LIFR+IL6ST: listed by CellChatDB v2, ICELLNET v2; LIFR signalling; secreted signaling; KEGG: hsa04060; Cytokine: type 1; PMID 9143707, 9030543